Kinase or kinase group: MST1 (serine/threonine kinase 4)
Species: Homo sapiens
Database: Phospho.ELM

Substrates and sites (2):
- H2BC3 (H2B clustered histone 3): S15 SKSAPAPKKGSKKAITKAQKK; PMID 12757711
- STK4 (serine/threonine kinase 4): T183 QLTDTMAKRNTVIGTPFWMAP; PMID 11805089
